LCB4 (SGD:S000005697)
GO-CAM causal activity model. Organism: Saccharomyces cerevisiae S288C.

Annotated activities:
- LCB4 acts in sphingolipid metabolic process [PMID 9677363]
- LCB4 acts in calcium-mediated signaling [PMID 11278643]
- LCB4 has sphingosine kinase activity [PMID 9677363]
Other statements:
- LCB4 (located in Golgi apparatus) [PMID 12459470]
- LCB4 (located in cell periphery) [PMID 26928762]
- LCB4 (located in cortical endoplasmic reticulum) [PMID 17686782]
- LCB4 (located in endoplasmic reticulum) [PMID 12493772]
- LCB4 (located in plasma membrane) [PMID 16141212]